# biphenyl-2,3-diol:oxygen 1,2-oxidoreductase (decyclizing)
KEGG reaction R03462

Equation
Biphenyl-2,3-diol + Oxygen <=> 2-Hydroxy-6-oxo-6-phenylhexa-2,4-dienoate

Compounds
  Oxygen (C00007, O2)
  2-Hydroxy-6-oxo-6-phenylhexa-2,4-dienoate (C01273, C12H10O4)
  Biphenyl-2,3-diol (C02526, C12H10O2)

Substrate-product pairs
  2-Hydroxy-6-oxo-6-phenylhexa-2,4-dienoate / Biphenyl-2,3-diol (RC01306)

Pathways
  Dioxin degradation (map00621)
  Metabolic pathways (map01100)
  Microbial metabolism in diverse environments (map01120)
  Degradation of aromatic compounds (map01220)

Modules
  Biphenyl degradation, biphenyl => 2-oxopent-4-enoate + benzoate (M00543)

Enzymes
  biphenyl-2,3-diol 1,2-dioxygenase (EC 1.13.11.39)

Orthologs
  biphenyl-2,3-diol 1,2-dioxygenase (bphC, K00462)

Cross-references
  RHEA: 14416
